Curated chemical-gene interactions, Comparative Toxicogenomics Database
Organism: Oryzias melastigma

The compound results in increased expression of mRNA:
- C5, C7A, CFD, CYP1B1, FASN, GNRHR4, MASP1 (PMID 36116629)
- 1-SF, VTG1, VTG2, ZP4 (PMID 35690219)
- CGA, CYP19B, HSD17B14 (PMID 38643640)

The compound results in decreased expression of mRNA:
- CAT, CYP7A1, ESR1, FSHB, GPX1B, HSD3B1, LHB, LHCGR, SOD1, SREBF2 (PMID 36116629)
- CYP11B, CYP17A1, ESR2, FSHR (PMID 38643640)

The compound affects the expression of mRNA:
- AR (PMID 36116629)

The compound results in decreased activity of protein:
- CAT (PMID 35690219)

Effects on cell and tissue processes:
- the compound results in increased negative regulation of fertilization, in Testis, Spermatozoa, Oocytes (PMID 38643640)
- the compound results in increased negative regulation of oocyte development, in Ovary, Ovarian Follicle, Oocytes (PMID 38643640)
- the compound results in increased negative regulation of superoxide dismutase activity, in Liver (PMID 35690219)
- the compound affects oocyte maturation, in Oocytes (PMID 36116629)
- the compound results in increased ovarian follicle atresia, in Ovary, Ovarian Follicle (PMID 38643640)
- the compound results in increased positive regulation of female gonad development, in Ovary (PMID 38643640)
- the compound results in increased positive regulation of multicellular organism growth, in Body Regions (PMID 35690219)
- the compound affects regulation of heart rate, in Heart Conduction System (PMID 36116629)
- the compound results in decreased swimming, in Body Regions (PMID 35690219)

Compound: bisphenol AF (MeSH C583074)
